lipopolysaccharide, Helicobacter pylori
Homo sapiens, Comparative Toxicogenomics Database, MeSH C442865

Lipopolysaccharide, Helicobacter pylori results in increased expression of mRNA:
- APOE, CCL20, CXCL1, CXCL2, CXCL3, CXCL8, HAMP, PRODH2, PTX3, SCNN1A, UBE2H (PMID 21220698)

Lipopolysaccharide, Helicobacter pylori results in increased expression of protein:
- CCL20, CXCL1, CXCL8 (PMID 21220698)

Lipopolysaccharide, Helicobacter pylori results in decreased expression of mRNA:
- TRIB3 (PMID 21220698)

Interactions in context:
- DDIT3 protein inhibits the reaction [TLR2 protein promotes the reaction [lipopolysaccharide, Helicobacter pylori results in increased expression of CCL20 mRNA]] (PMID 21220698)
- [lipopolysaccharide, Helicobacter pylori results in decreased expression of TRIB3 mRNA] promotes the reaction [lipopolysaccharide, Helicobacter pylori results in increased expression of CCL20 mRNA] (PMID 21220698)
- DDIT3 protein inhibits the reaction [TLR2 protein promotes the reaction [lipopolysaccharide, Helicobacter pylori results in increased expression of CXCL8 mRNA]] (PMID 21220698)
- IKBKB protein promotes the reaction [lipopolysaccharide, Helicobacter pylori results in increased expression of CXCL8 mRNA] (PMID 21220698)
- IRAK1 protein promotes the reaction [lipopolysaccharide, Helicobacter pylori results in increased expression of CXCL8 mRNA] (PMID 21220698)
- IRAK4 protein promotes the reaction [lipopolysaccharide, Helicobacter pylori results in increased expression of CXCL8 mRNA] (PMID 21220698)
- [lipopolysaccharide, Helicobacter pylori results in decreased expression of TRIB3 mRNA] promotes the reaction [lipopolysaccharide, Helicobacter pylori results in increased expression of CXCL8 mRNA] (PMID 21220698)
- MAL protein promotes the reaction [lipopolysaccharide, Helicobacter pylori results in increased expression of CXCL8 mRNA] (PMID 21220698)
- MYD88 protein promotes the reaction [lipopolysaccharide, Helicobacter pylori results in increased expression of CXCL8 mRNA] (PMID 21220698)
- NFKBIA protein promotes the reaction [lipopolysaccharide, Helicobacter pylori results in increased expression of CXCL8 mRNA] (PMID 21220698)
- Polymyxin B inhibits the reaction [lipopolysaccharide, Helicobacter pylori results in increased expression of CXCL8 mRNA] (PMID 21220698)
- TLR2 protein promotes the reaction [lipopolysaccharide, Helicobacter pylori results in increased expression of CXCL8 mRNA] (PMID 21220698)
- TRAF6 protein promotes the reaction [lipopolysaccharide, Helicobacter pylori results in increased expression of CXCL8 mRNA] (PMID 21220698)
- lipopolysaccharide, Helicobacter pylori binds to and results in increased activity of TLR2 protein (PMID 21220698)
